Protein: rapA
Species: Dictyostelium discoideum
Database: Gene Ontology annotations (dictyBase)
Regulator gene: DDB_G0291237, Ras GTPase

Regulated targets (1):
- gxcC (Q54P24), RhoGEF domain-containing protein: target of GTPase activator activity, direct assay, PMID 23363311
